MNXR155462: D Amino acid dehydrogenase val D

Reaction: D Valine (MNXM1094430) + FAD (MNXM1364149) + H2O (WATER) = FADH2 (MNXM1105762) + NH4(+) (MNXM729302) + 3-methyl-2-oxobutanoate (MNXM732866)
Not balanced or not checked.
Compounds:
- D Valine (MNXM1094430; biggM:val__D)
- FAD (MNXM1364149; chebi:57692), C27H33N9O15P2, charge 0, SMILES CC1=CC2=C(C=C1C)N(C[C@H](O)[C@H](O)[C@H](O)COP(=O)(O)OP(=O)(O)OC[C@H]1O[C@@H](N3C=NC4=C3N=CN=C4N)[C@H](O)[C@@H]1O)C1=NC(=O)NC(=O)C1=N2
- H2O (WATER; mnx:WATER), H2O, charge 0, SMILES [H]O[H]
- FADH2 (MNXM1105762; chebi:58307), C27H33N9O15P2, charge -2, SMILES CC1=CC2=C(C=C1C)N(C[C@H](O)[C@H](O)[C@H](O)COP(=O)([O-])OP(=O)([O-])OC[C@H]1O[C@@H](N3C=NC4=C3N=CN=C4N)[C@H](O)[C@@H]1O)C1=C(N2)C(=O)NC(=O)N1
- NH4(+) (MNXM729302; chebi:28938), H4N, charge 1, SMILES [H][N+]([H])([H])[H]
- 3-methyl-2-oxobutanoate (MNXM732866; chebi:11851), C5H7O3, charge -1, SMILES CC(C)C(=O)C(=O)[O-]

The same reaction in each source database:
- BiGG DAAD12 (D Amino acid dehydrogenase val D): 3-Methyl-2-oxobutanoate + Flavin adenine dinucleotide reduced + Ammonium = Flavin adenine dinucleotide oxidized + H2O H2O + D Valine
